Organism: Oryctolagus cuniculus
Source: iPTMnet
Note: the organism is that of the substrates

Substrates (phosphorylation sites) (1):
- CACNA1S (calcium voltage-gated channel subunit alpha1 S): S1575 (UniProt); PMID 20937870

Enzyme: CAMK2
